Pathway: pyridoxine 5'-phosphate biosynthesis
Organism: Brucella melitensis biotype 1 (strain ATCC 23456 / CCUG 17765 / NCTC 10094 / 16M)

Class: Cofactor biosynthesis

Sub-pathway: pyridoxine 5'-phosphate from D-erythrose 4-phosphate
Step 4 of 5: 4-hydroxythreonine-4-phosphate dehydrogenase, gene pdxA (BMEI1266), UniProt P65680, EC 1.1.1.262
  4-(phosphooxy)-L-threonine + NAD(+) = 3-amino-2-oxopropyl phosphate + CO2 + NADH [RHEA:32275]
  Cofactors: Zn(2+), Mg(2+), Co(2+)
  Location: Cytoplasm
  Evidence for the pathway: by sequence model
Step 5 of 5: Pyridoxine 5'-phosphate synthase, gene pdxJ (BMEI0621), UniProt Q8YI24, EC 2.6.99.2
  3-amino-2-oxopropyl phosphate + 1-deoxy-D-xylulose 5-phosphate = pyridoxine 5'-phosphate + phosphate + 2 H2O + H(+) [RHEA:15265]
  Location: Cytoplasm
  Function: Catalyzes the complicated ring closure reaction between the two acyclic compounds 1-deoxy-D-xylulose-5-phosphate (DXP) and 3-amino-2-oxopropyl phosphate (1-amino-acetone-3-phosphate or AAP) to form pyridoxine 5'-phosphate (PNP) and inorganic phosphate.
  Evidence for the pathway: by sequence model
